MNXR178662: TRANS-RXN0-286.cp

Reaction: di-trans,octa-cis-undecaprenyl diphospho-[N-acetyl-alpha-D-glucosaminyl-(1->4)]-N-acetyl-alpha-D-muramoyl-L-alanyl-D-glutamyl-meso-2,6-diaminopimeloyl-D-alanyl-D-alanine (MNXM1370101) [side 1] = di-trans,octa-cis-undecaprenyl diphospho-[N-acetyl-alpha-D-glucosaminyl-(1->4)]-N-acetyl-alpha-D-muramoyl-L-alanyl-D-glutamyl-meso-2,6-diaminopimeloyl-D-alanyl-D-alanine (MNXM1370101) [side 2]
Mass and charge balanced. Transport between compartments.
Compounds:
- di-trans,octa-cis-undecaprenyl diphospho-[N-acetyl-alpha-D-glucosaminyl-(1->4)]-N-acetyl-alpha-D-muramoyl-L-alanyl-D-glutamyl-meso-2,6-diaminopimeloyl-D-alanyl-D-alanine (MNXM1370101; chebi:61388), C95H152N8O28P2, charge -4, SMILES CC(=O)N[C@H]1[C@H](O[C@H]2[C@H](O[C@H](C)C(=O)N[C@@H](C)C(=O)N[C@H](CCC(=O)N[C@@H](CCC[C@@H]([NH3+])C(=O)[O-])C(=O)N[C@H](C)C(=O)N[C@H](C)C(=O)[O-])C(=O)[O-])[C@@H](NC(C)=O)[C@@H](OP(=O)([O-])OP(=O)([O-])OC/C=C(/C)CC/C=C(/C)CC/C=C(/C)CC/C=C(/C)CC/C=C(/C)CC/C=C(/C)CC/C=C(/C)CC/C=C(/C)CC/C=C(\C)CC/C=C(\C)CCC=C(C)C)O[C@@H]2CO)O[C@H](CO)[C@@H](O)[C@@H]1O

The same reaction in each source database:
- ModelSEED rxn29153 (TRANS-RXN0-286.cp; lipid II flippase): GlcNAc-(1->4)-MurNAc-pentapeptide-diphosphoundecaprenol [inside] = GlcNAc-(1->4)-MurNAc-pentapeptide-diphosphoundecaprenol [outside]
